Kinetic measurements of one enzymatic reaction
Homo sapiens: glutathione transferase (EC 2.5.1.18), GSTP1 (P09211). Source: Structure-Activity Relationships and Thermal Stability of Human Glutathione Transferase P1-1 Governd by the H-site Residue 105 (PMID 9600848).
  - forward direction
  values for mutant Ala105, pH 6.5, 30.0 °C: Km(4-Nitrocinnamaldehyde) 0.00021 M, kcat(4-Nitrocinnamaldehyde) 10.7 s^-1, kcat/Km(4-Nitrocinnamaldehyde) 5.1e+04 M^-1 s^-1
  values for mutant Val105, pH 6.5, 30.0 °C: Km(4-Nitrocinnamaldehyde) 0.00013 M, kcat(4-Nitrocinnamaldehyde) 2.2 s^-1, kcat/Km(4-Nitrocinnamaldehyde) 1.66e+04 M^-1 s^-1
  values for mutant Ile105, pH 6.5, 30.0 °C: Km(4-Nitrocinnamaldehyde) 9.1e-05 M, kcat(4-Nitrocinnamaldehyde) 1.78 s^-1, kcat/Km(4-Nitrocinnamaldehyde) 1.95e+04 M^-1 s^-1
  values for mutant Trp105, pH 6.5, 30.0 °C: Km(4-Nitrocinnamaldehyde) 0.000175 M, kcat(4-Nitrocinnamaldehyde) 3.4 s^-1, kcat/Km(4-Nitrocinnamaldehyde) 1.94e+04 M^-1 s^-1

Reaction: Reduced glutathione + 4-Nitrocinnamaldehyde <-> 4-Nitrocinnamaldehyde glutathione conjugate (SABIO-RK)
MetaNetX Reaction: MNXR129812